Curated chemical-gene interactions, Comparative Toxicogenomics Database
Organism: Rattus norvegicus

The compound results in increased expression of mRNA:
- Ak3, Alas2, Angpt2, Atp1b1, Atp5f1e, Cat, Cebpb, Cox6c-ps1, Eaf1, Egln1, Eif4a1, Fam124a, Gdf10, Gimap1, Gpm6b, Gpx4, Hspa8, Hspb8, Il36rn, Itga8, Myh6, Ndufs7, Ndufv2, Nr4a3, Osbpl3, Osgepl1, Park7, Peli2, Psmb5, Pycr3, Pygm, S100a8, Slc1a1, Sod2, Sqstm1, Tgfb2, Tmod1 (PMID 20221588)

The compound results in decreased expression of mRNA:
- Atp1b2, Bcl2, Bmp1, Camk2d, Ccl7, Cebpg, Cfh, Colec12, Cxcl3, Cxcl9, Errfi1, Etv5, Hsp90ab1, Hsph1, Ifit3, Igsf6, Il7r, Maoa, Mmp2, Ms4a6a, Mtus1, Necab1, Oasl, Pcdh17, Prl8a3, Ptgs1, S100b, Sik1, Tf, Tlr2, Tlr7, Vcan (PMID 20221588)

The compound results in increased secretion of protein:
- Hexb (PMID 9088877)

The compound results in decreased activity of protein:
- Kcnh2 (PMID 11040061)

Interactions in context:
- the compound inhibits the reaction [Corticosterone inhibits the reaction [CRH protein results in increased secretion of Adrenocorticotropic Hormone]] (PMID 18835572)
- the compound inhibits the reaction [FCER1A protein results in increased secretion of HEXB protein] (PMID 9088877)

Effects on cell and tissue processes:
- the compound inhibits the reaction [potassium superoxide results in increased histamine secretion mediated by immunoglobulin], in Peritoneum, Mast Cells (PMID 10969723)

Compound: Astemizole (MeSH D016589)
